Pathway figure: Leptin and the CNS Control of Glucose Metabolism
Paper: Leptin and the CNS Control of Glucose Metabolism. Gregory J. Morton, et al. Physiol Rev. ;91(2):389-411. PMC3379883, FIGURE 2
Text mining of the figure suggests these Homo sapiens genes: JAK2, SOCS3, STAT3

Caption: Leptin binding to LepRb mediates activation of the tyrosine kinase Janus kinase-2 (Jak2), resulting in phosphorylation of three tyrosine residues (Tyr985, Tyr1077, Tyr1138). Phosphorylation of Tyr985 recruits SHP-2, leading to the activation of the ERK pathway, and also binds to suppressor of cytokine signaling-3 (SOCS-3), a negative regulator of LepRb signaling. Phosphorylation of Tyr1077 mediates signal transduction and activator of transcription-5 (STAT5). Phosphorylation of Tyr1138 recruits and activates STAT3 and STAT5. Activation of STAT3 leads to increased SOCS-3 expression which acts as a negative feedback inhibitor of leptin signaling, in part, by binding to Tyr985 of LepRb. In addition, hypothalamic inflammation is also induced during high-fat feeding and increases SOCS-3 expression. Similar to SOCS-3, protein tyrosine phosphatase (PTP)1B may also inhibit LepRb signaling via dephosphorylation of Jak2.
